ALK (Homo sapiens): relations recorded in INOH
The pairs below are inferred automatically from reactions and complexes. Any citations are for those, not for the pair itself. Where INOH names a whole class, such as kinases, every member is listed, tested or not.

ALK changes the state of AKT1 [PMID 1374684, 1381348, 2466336, 2833705, 7543144, 7624799 and 118 more]; AKT2 [PMID 1374684, 1381348, 2466336, 2833705, 7543144, 7624799 and 123 more]; AKT3 [PMID 1374684, 1381348, 2466336, 2833705, 7543144, 7624799 and 118 more].
ALK controls phosphorylation of AKT1 [PMID 15996891, 16303314]; AKT2 [PMID 15996891, 16303314]; AKT3 [PMID 15996891, 16303314].